MYH14
Organism: Homo sapiens
Identifier: Q7Z406
Protein name: Myosin-14

Regulation collected from pathway and interaction resources:
1. CHUK (Inhibitor of nuclear factor kappa-B kinase subunit alpha) acts on MYH14 [HINT, PhosphoPoint, SPIKE; PMID 14743216, 32707033, 17145710]
2. AR (Androgen receptor) regulates transcription of MYH14 [HTRIdb; PMID 20610535]
3. BHLHE41 (Class E basic helix-loop-helix protein 41) induces transcription of MYH14 [ExTRI, NTNU.Curated; PMID 15448136]
4. E2F4 (Transcription factor E2F4) regulates transcription of MYH14 [HTRIdb; PMID 17531812]
5. EZH2 (Histone-lysine N-methyltransferase EZH2) induces transcription of MYH14 [ExTRI, NTNU.Curated; PMID 24137001]
6. IKZF4 (Zinc finger protein Eos) induces transcription of MYH14 [ExTRI, NTNU.Curated; PMID 22638570]
7. JARID2 (Protein Jumonji) induces transcription of MYH14 [ExTRI, NTNU.Curated; PMID 15737621]
8. KLF5 (Krueppel-like factor 5) induces transcription of MYH14 [ARACNe-GTEx, ExTRI, GEREDB, NTNU.Curated, ReMap, DoRothEA confidence C; PMID 10865841]
9. MEF2A (Myocyte-specific enhancer factor 2A) induces transcription of MYH14 [ENCODE-distal, ExTRI, NTNU.Curated; PMID 12016267]
10. Binding partners, no direction known: GFI1B [HPRD, SPIKE; PMID 16713569]

Intercellular roles and location: intracellular